A pathway curated in 1 organisms.

Members:
- Para-nitrophenol 4-monooxygenase (EC 1.14.13.167), 1 protein: 4-nitrophenol + NADPH + O2 + H(+) = 1,4-benzoquinone + nitrite + NADP(+) + H2O
- p-benzoquinone reductase (EC 1.6.5.6), 1 protein: 1,4-benzoquinone + NADPH + H(+) = hydroquinone + NADP(+)

Pathway: 4-nitrophenol degradation (xenobiotic degradation).
